# PPIP5K2 (diphosphoinositol pentakisphosphate kinase 2)

Organism: Homo sapiens
Source: PhosphoSitePlus regulatory sites

Modified sites with a known effect (1):
- S1006 phosphorylation: TGRRRRRsGEQITSS | function: molecular association, regulation; intracellular localization | process: carcinogenesis, inhibited; DNA repair, inhibited | protein binding: 14-3-3 gamma (induced) | PMID 26084399; 34645979

Protein type: EC 2.7.4.21; EC 2.7.4.24; Kinase, lipid
UniProt: O43314
